Organism: Mycobacterium tuberculosis (strain ATCC 25177 / H37Ra)

Sub-pathway: L-leucine from 3-methyl-2-oxobutanoate
Step 2 of 4: 3-isopropylmalate dehydratase large subunit, gene leuC (MRA_3017), UniProt A5U6Z9, EC 4.2.1.33
  (2R,3S)-3-isopropylmalate = (2S)-2-isopropylmalate [RHEA:32287]
  Cofactors: [4Fe-4S] cluster
  Function: Catalyzes the isomerization between 2-isopropylmalate and 3-isopropylmalate, via the formation of 2-isopropylmaleate.
  Evidence for the pathway: by sequence model
Step 2 of 4: 3-isopropylmalate dehydratase small subunit, gene leuD (MRA_3016), UniProt A5U6Z8, EC 4.2.1.33
  (2R,3S)-3-isopropylmalate = (2S)-2-isopropylmalate [RHEA:32287]
  Function: Catalyzes the isomerization between 2-isopropylmalate and 3-isopropylmalate, via the formation of 2-isopropylmaleate.
  Evidence for the pathway: by sequence model
Step 3 of 4: 3-isopropylmalate dehydrogenase, gene leuB (MRA_3024), UniProt A5U706, EC 1.1.1.85
  (2R,3S)-3-isopropylmalate + NAD(+) = 4-methyl-2-oxopentanoate + CO2 + NADH [RHEA:32271]
  Cofactors: Mg(2+), Mn(2+)
  Location: Cytoplasm
  Evidence for the pathway: by sequence model

Pathway: L-leucine biosynthesis (amino-acid biosynthesis) in Mycobacterium tuberculosis (strain ATCC 25177 / H37Ra).
